A pathway curated in 29 organisms.

Members:
- Folylpolyglutamate synthase (EC 6.3.2.17), 15 proteins: (6S)-5,6,7,8-tetrahydrofolyl-(gamma-L-Glu)(n) + L-glutamate + ATP = (6S)-5,6,7,8-tetrahydrofolyl-(gamma-L-Glu)(n+1) + ADP + phosphate + H(+)
- Dihydrofolate synthase/folylpolyglutamate synthase (EC 6.3.2.12, 6.3.2.17), 7 proteins: 7,8-dihydropteroate + L-glutamate + ATP = 7,8-dihydrofolate + ADP + phosphate + H(+); (6S)-5,6,7,8-tetrahydrofolyl-(gamma-L-Glu)(n) + L-glutamate + ATP = (6S)-5,6,7,8-tetrahydrofolyl-(gamma-L-Glu)(n+1) + ADP + phosphate + H(+); 10-formyltetrahydrofolyl-(gamma-L-Glu)(n) + L-glutamate + ATP = 10-formyltetrahydrofolyl-(gamma-L-Glu)(n+1) + ADP + phosphate + H(+); (6R)-5,10-methylenetetrahydrofolyl-(gamma-L-Glu)(n) + L-glutamate + ATP = (6R)-5,10-methylenetetrahydrofolyl-(gamma-L-Glu)(n+1) + ADP + phosphate + H(+)
- Folylpolyglutamate synthase, mitochondrial (EC 6.3.2.17), 4 proteins: (6S)-5,6,7,8-tetrahydrofolyl-(gamma-L-Glu)(n) + L-glutamate + ATP = (6S)-5,6,7,8-tetrahydrofolyl-(gamma-L-Glu)(n+1) + ADP + phosphate + H(+)
- Probable bifunctional folylpolyglutamate synthase/dihydropteroate synthase (EC 6.3.2.17, 2.5.1.15), 2 proteins: (6S)-5,6,7,8-tetrahydrofolyl-(gamma-L-Glu)(n) + L-glutamate + ATP = (6S)-5,6,7,8-tetrahydrofolyl-(gamma-L-Glu)(n+1) + ADP + phosphate + H(+); (7,8-dihydropterin-6-yl)methyl diphosphate + 4-aminobenzoate = 7,8-dihydropteroate + diphosphate
- Putative folylpolyglutamate synthase (EC 6.3.2.17), 2 proteins: (6S)-5,6,7,8-tetrahydrofolyl-(gamma-L-Glu)(n) + L-glutamate + ATP = (6S)-5,6,7,8-tetrahydrofolyl-(gamma-L-Glu)(n+1) + ADP + phosphate + H(+)
- Probable folylpolyglutamate synthase (EC 6.3.2.17), 2 proteins: (6S)-5,6,7,8-tetrahydrofolyl-(gamma-L-Glu)(n) + L-glutamate + ATP = (6S)-5,6,7,8-tetrahydrofolyl-(gamma-L-Glu)(n+1) + ADP + phosphate + H(+)
- Dihydrofolate synthetase (EC 6.3.2.12), 1 protein: 7,8-dihydropteroate + L-glutamate + ATP = 7,8-dihydrofolate + ADP + phosphate + H(+)
- Probable dihydrofolate synthetase (EC 6.3.2.12), 1 protein: 7,8-dihydropteroate + L-glutamate + ATP = 7,8-dihydrofolate + ADP + phosphate + H(+)

Pathway: tetrahydrofolylpolyglutamate biosynthesis (cofactor biosynthesis).
